Carrageenan Degradation

ModelSEED biochemistry holds 7 reactions in this class.

Broader classes: Polysaccharide Degradation; Polymeric Compound Degradation; Carbohydrate Degradation; Degradation/Utilization/Assimilation

Pathways whose reactions all fall in this class (3):
- ι-carrageenan degradation (1 reactions)
- κ-carrageenan degradation (4 reactions)
- λ-carrageenan degradation (2 reactions)